(R)-pantothenate biosynthesis in Lotus japonicus (Lotus corniculatus var. japonicus)

Class: Cofactor biosynthesis

Sub-pathway: (R)-pantothenate from (R)-pantoate and beta-alanine
Step 1 of 1: Pantoate--beta-alanine ligase, gene PANC, UniProt O24035, EC 6.3.2.1
  (R)-pantoate + beta-alanine + ATP = (R)-pantothenate + AMP + diphosphate + H(+) [RHEA:10912]
  Location: Cytoplasm
